Category: Streptococcal pneumonia
Organism: Homo sapiens
Source: DisGeNet, disease

Members (6):
CXCL8, DEFB4A, MAPK1, MAPK3, MASP2, SIRT1